EC 2.4.1.69: type 1 galactoside alpha-(1,2)-fucosyltransferase (BRENDA) (part 1 of 4)
Reaction: GDP-beta-L-fucose + beta-D-galactosyl-(1->3)-N-acetyl-beta-D-glucosaminyl-R = GDP + alpha-L-fucosyl-(1->2)-beta-D-galactosyl-(1->3)-N-acetyl-beta-D-glucosaminyl-R
Class: Transferases > Glycosyltransferases > Hexosyltransferases
Synonyms: a-(1->/2)-L-GalT, alpha (1,2)fucosyltransferase, alpha (1,2)fucosyltransferase 2, alpha (1,2)fucosyltransferase I, alpha 1, 2-fucosyltransferase 1, alpha(1,2)-fucosyltransferase, alpha(1,2)-fucosyltransferase-I, alpha(1,2)fucosyltransferase, alpha(1,2)fucosyltransferase I, alpha-(1,2)-fucosyltransferase, alpha-(1->/2)-L-galactosyltransferase, alpha-(1->2)-L-fucosyltransferase, alpha-1,2-fucosyltransferase, alpha-2-fucosyltransferase, alpha-2-L-fucosyltransferase, alpha-L-fucosyltransferase, alpha1,2-FT, alpha1,2-fucosyltransferase, alpha1,2-FucT, alpha1,2FT, alpha1,2fucosyltransferase, alpha1-2FucT, alpha1->2-fucosyltransferase, alpha1->2-FucT, alpha2-fucosyltransferase, alpha2FT, beta-galactoside alpha1-2fucosyltransferase, blood group H alpha-2-fucosyltransferase, blood-group substance H-dependent fucosyltransferase, CE2FT-2, EC 2.4.1.89, FTA, Ftb, fucosyltransferase, fucosyltransferase 1, fucosyltransferase 2, fucosyltransferase, guanosine diphosphofucose-galactoside 2-L-, fucosyltransferase, guanosine diphosphofucose-glycoprotein 2-alpha-, fucosyltransferase, guanosine diphosphofucose-lactose, FucT, FUT1, FUT2, FUT4, FUT4.1, FUT6, futC, galactoside 2-alpha-L-fucosyltransferase, galactoside 2-alpha-L-fucosyltransferase 1, galactoside 2-alpha-L-fucosyltransferase 2, GDP fucose-lactose fucosyltransferase, GDP-beta-L-fucose:beta-D-galactosyl-R 2-alpha-L-fucosyltransferase, GDP-fucose:GM1 alpha1-2fucosyltransferase, GDP-L-fucose:beta-D-galactosyl-R-alpha-L-fucosyltransferase, GDP-L-fucose:lactose fucosyltransferase, GDPFuc:beta-D-galactoside alpha1,2-fucosyltransferase, guanosine diphospho-L-fucose-lactose fucosyltransferase, guanosine diphosphofucose-beta-D-galactosyl-alpha-2-L-fucosyltransferase, guanosine diphosphofucose-galactosylacetylglucosaminylgalactosylglucosylceramide alpha-L-fucosyltransferase, guanosine diphosphofucose-glycoprotein 2-alpha-L-fucosyltransferase, H gene-encoded beta-galactoside alpha1->2 fucosyltransferase, H-gene-encoded beta-galactoside alpha1-2fucosyltransferase, MFUT-I, MFUT-II, pgtA, Se gene-encoded beta-galactoside alpha1->2 fucosyltransferase, Sec1, secretor-type beta-galactoside alpha1-2fucosyltransferase, WbgL, WbiQ, WbsJ, wbwK
KEGG pathways: Glycosphingolipid biosynthesis - globo and isoglobo series; Glycosphingolipid biosynthesis - lacto and neolacto series
MetaCyc pathways: ABH and Lewis epitopes biosynthesis from type 1 precursor disaccharide; biosynthesis of Lewis epitopes (H. pylori); globo-series glycosphingolipids biosynthesis; lacto-series glycosphingolipids biosynthesis

Protein:
- Homo sapiens, Sus scrofa, Bos taurus, Canis lupus familiaris, Rattus norvegicus, Mus musculus, Dictyostelium discoideum, Lymnaea stagnalis, Rana temporaria, Xenopus laevis, Helicobacter pylori, Helix pomatia, Escherichia coli, Caenorhabditis elegans, Xenopus tropicalis, Arabidopsis thaliana, Bacteroides fragilis [Scudder 1981, Beyer 1980a, Beyer 1980b, Kyprianou 1990a, Basu 1975, Grollman 1966, Chester 1976, Sarnesto 1990, Sarnesto 1992, Pacuszka 1974, Chou 1977, Bella 1971a, Bella 1971b, Thurin 1995, Domino 1997, Masutani 1995, Marker 2001, Karaivanova 1996, Chandrasekaran 2002, Trinchera 1996, Koda 1998, Mulder 1996, Druzhinina 1997, Yan 2003, Mathieu 2004]
- further papers [Sepp 1997, Drouillard 2006, Scheppokat 2003, Chandrasekaran 2007, Thorven 2005, Nilsson 2006, Meng 2007, Soejima 2008, Li 2008a, Mathieu 2007, Moehler 2008, Zheng 2008, Silva 2010, Wang 2009, Abrantes 2009, Christiansen 2009, Jasper 2011, Wu 2010, Tao 2012, Dicioccio 1980, Kyprianou 1990b, Chin 2017]
- FUT2 gene polymorphisms in a Korean population. The se357/385 is a common secretor enzyme-deficient allele in the Korean population, and the se428, which is a common null allele in Africans and Caucasians, is quite rare; Homo sapiens [Park 2005]
- H-type enzyme; Homo sapiens [Prieto 1997]
- a FUT2-like gene sequence in opossum is found; Monodelphis domestica [Abrantes 2009]
- expressed in CHO-K1 cells; Homo sapiens [Holgersson 2006]
- patients with HIV-1; Homo sapiens [Kindberg 2006]
- recombinant and native enzyme; Homo sapiens [Chandrasekaran 1996]
- two fucosyltransferase 2 gene missense polymorphisms, G247S and F280S, are partly responsible for non-secretor status in a Caucasian population from Northern Portugal; Homo sapiens [Serpa 2004]
- FUT1 (A4IFH1), FUT2 (Q28113), SEC1 (Q9TTY3); Bos taurus [Abrantes 2009]
- Fut1 (O09160), Sec1 (P97353); Mus musculus [Abrantes 2009]
- FUT1 (P19526); Homo sapiens [Iwamori 2005, Zeyland 2014, Isozaki 2014, Gao 2014, Che 2016]
- FUT1 (P19526), FUT2 (Q10981), FUT2 (Q5XLR8); Homo sapiens [Abrantes 2009]
- Fut1 (P97327), Fut2 (Q9JL27) (Fut1 (P97327): MFUT-I; Fut2 (Q9JL27): MFUT-II); Mus musculus [Iwamori 2005]
- FUT1 (Q10979), FUT2 (Q10983), Q29505; Oryctolagus cuniculus [Abrantes 2009]
- Fut1 (Q10980), Fut2 (Q10984) (three alpha1,2-fucosyltransferase genes: FTA, FTB and FTC); Rattus norvegicus [Bureau 2001]
- Fut1 (Q10980), Fut2 (Q10984), Sec1 (Q9WUE6); Rattus norvegicus [Abrantes 2009]
- FUT1 (Q9SWH5); Arabidopsis thaliana [Ohashi 2019]
- FUT2 (O77485), FUT1 (Q9TUD6); Pan troglodytes [Abrantes 2009]
- FUT2 (O77486), FUT1 (Q9TUD4); Gorilla gorilla [Abrantes 2009]
- FUT2 (O77487), Q6LA45; Pongo pygmaeus [Abrantes 2009]
- FUT2 (Q10981); Homo sapiens [Yip 2007, Hazra 2008, Carlsson 2009]
- FUT2 (Q10982), FUT1 (Q29043); Sus scrofa [Abrantes 2009]
- Fut2 (Q10984); Rattus norvegicus [Sherwood 2001]
- FUT2 (Q28113); Bos taurus [Barreaud 2000]
- FUT2 (Q9TTC7); Hylobates lar [Abrantes 2009]
- O77711, FUT2 (O77712); Chlorocebus sabaeus [Abrantes 2009]
- Q5J7C6; Escherichia coli, Escherichia coli O127:K63(B8) [Pettit 2010]
- Q6LA46; Hylobates agilis [Abrantes 2009]
- SEC1 (Q9N266) (fragment); Macaca fascicularis [Abrantes 2009]
- wbgL (A6M9C2); Escherichia coli, Escherichia coli O126 [Engels 2014]
- wbnK (Q5JBG3); Escherichia coli, Escherichia coli O86:B7 [Li 2008b]
- wbsJ (Q6XQ53); Escherichia coli [Shao 2003]

Reaction and mechanism:
- GDP-beta-L-fucose + beta-D-galactosyl-(1->3)-N-acetyl-beta-D-glucosaminyl-R = GDP + alpha-L-fucosyl-(1->2)-beta-D-galactosyl-(1->3)-N-acetyl-beta-D-glucosaminyl-R (either a rapid equilibrium random kinetic mechanism or a steady state ordered mechanism with GDP-L-fucose binding first); Sus scrofa [Beyer 1980b]

Natural substrates and products:
- FUT1 is able to efficiently alpha(1,2)-fucosylate the O-linked glycans of PSGL-1 but not the sLex structures that bind too the P-selectin; Homo sapiens [Mathieu 2004]
- FUT2 directs alpha2-fucosylation on type 1 chains on both N- and O-linked glycan structures; Homo sapiens [Holgersson 2006]
- FUT2 regulates the expression of a carbohydrate on the gastrointestinal epitheliumstrong association is observed between the nonsense mutation 428G--A in the FUT2 gene and a slow disease progression of HIV-1 infection; Homo sapiens [Kindberg 2006]
- FutC substrates are generated by both FutA and FutB, and their heptad repeat number correlates to Lewis y O-antigen polymer sizes; Homo sapiens [Nilsson 2006]
- alpha-galactosidase and alpha-1,2-fucosyltransferase can inhibit the expression of Gal-alpha-1,3-Gal synergistically, leading to stronger resistance of xenograft against cytolysis mediated by natural antibodies and complements; Homo sapiens [Yan 2003]
- human secretor FUT2 gene, which codes for an alph(1,2)-fucosyltransferase synthesizing the H-type 1 antigen in saliva and mucosa, is associated with susceptibility to norovirus infections. the FUT2 nonsecretor (se428se428) genotype is associated with resistance to nosocomial and sporadic outbreaks with norovirus; Homo sapiens [Thorven 2005]
- transfection of the mouse Fut1 and Fut2, and human FUT1 genes into human ovarian carcinoma-derived RMG-1 cells results in 2030fold increases in cellular alpha1,2-fucosyltransferase activity, and in alteration of the glycolipid composition, including not only fucosylated products, but also precursor glycolipids; Mus musculus, Homo sapiens [Iwamori 2005]
- GDP-beta-L-fucose + beta-D-galactosyl-(1->3)-N-acetyl-beta-D-galactosamine -> GDP + alpha-L-fucosyl-(1->2)-beta-D-galactosyl-(1->3)-N-acetyl-beta-D-galactosamine (residues of H type 3 epitopes, reaction of EC 2.4.1.69); Rattus norvegicus [Bureau 2001]
- GDP-beta-L-fucose + beta-D-galactosyl-(1->3)-N-acetyl-beta-D-glucosamine -> GDP + alpha-L-fucosyl-(1->2)-beta-D-galactosyl-(1->3)-N-acetyl-beta-D-glucosamine (residues of H type 1 epitopes, reaction of EC 2.4.1.69); Rattus norvegicus [Bureau 2001]
- GDP-beta-L-fucose + beta-D-galactosyl-(1->3)-N-acetyl-beta-D-glucosaminyl-(1->3)-beta-D-galactosyl-(1->4)-beta-D-glucosyl-(1<->1)-ceramide -> GDP + alpha-L-fucosyl-(1->2)-beta-D-galactosyl-(1->3)-N-acetyl-beta-D-glucosaminyl-(1->3)-beta-D-galactosyl-(1->4)-beta-D-glucosyl-(1<->1)-ceramide; Homo sapiens, Escherichia coli, Escherichia coli O126 [Isozaki 2014, Engels 2014]
- GDP-beta-L-fucose + beta-D-galactosyl-(1->4)-N-acetyl-beta-D-galactosamine -> GDP + alpha-L-fucosyl-(1->2)-beta-D-galactosyl-(1->4)-N-acetyl-beta-D-galactosamine (residues of H type 3 epitopes, reaction of EC 2.4.1.69); Rattus norvegicus [Bureau 2001]
- GDP-beta-L-fucose + beta-D-galactosyl-(1->4)-N-acetyl-beta-D-glucosamine -> GDP + alpha-L-fucosyl-(1->2)-beta-D-galactosyl-(1->4)-N-acetyl-beta-D-glucosamine (residues of H type 2 epitopes); Rattus norvegicus [Bureau 2001]
- GDP-beta-L-fucose + phenyl beta-D-galactopyranoside -> GDP + phenyl alpha-L-fucosyl-(1->2)-beta-D-galactopyranoside; Rattus norvegicus [Bureau 2001]
- GDP-fucose + Galbeta1-4Glc -> Fucalpha1-2Galbeta1-4Glc + GDP; Helicobacter pylori [Drouillard 2006]
- GDP-fucose + Galbeta1-4GlcNAcbeta1-3Galbeta1-4Glc -> Fucalpha1-2Galbeta1-4GlcNAcbeta1-3Galbeta1-4Glc + GDP; Helicobacter pylori [Drouillard 2006]
- GDP-L-fucose + beta-D-galactosyl-R -> GDP + alpha-L-fucosyl-1,2-beta-D-galactosyl-R; Homo sapiens [Domino 1997]
- GDP-L-fucose + beta-D-galactosyl-R -> GDP + alpha-L-fucosyl-1,2-beta-D-galactosyl-R (enzyme is involved in expression of blood group H, Lewis b from Lewis a and Globo H); Homo sapiens [Chandrasekaran 2002]
- GDP-L-fucose + beta-D-galactosyl-R -> GDP + alpha-L-fucosyl-1,2-beta-D-galactosyl-R (fucosyltransferase 1 may contribute to pathological prostatic growth); Homo sapiens, Rattus norvegicus [Marker 2001]
- GDP-L-fucose + beta-D-galactosyl-R -> GDP + alpha-L-fucosyl-1,2-beta-D-galactosyl-R (the acid form of the enzyme is probably involved in glycoprotein synthesis in vivo); Homo sapiens [Scudder 1981]
- GDP-L-fucose + beta-D-galactosyl-R -> GDP + alpha-L-fucosyl-1,2-beta-D-galactosyl-R (the galactoside 2-alpha-L-fucosyltransferase gene determines the expression of terminal L-Fucalpha(1-2)Galbeta epitopes); Mus musculus [Domino 1997]

Substrates and products:
- dearabinosylated arabinogalactan proteins are not substrate acceptors for isoforms FUT4.1 and FUT6; Arabidopsis thaliana [Wu 2010]
- enzyme accepts both precursors of type 1 and type 2 H epitopes, catalyzing reactions of EC 2.4.1.69 and EC 2.4.1.344. The enzyme does not display alpha-(1,3)-fucosyltransferase activity or alpha-(1, 4)-fucosyl transferase activity; Homo sapiens [Masutani 1995]
- enzyme favors certain glycoproteins containing polylactosamine units; Homo sapiens [Prieto 1997]
- no activity with D-galactosamine, N-acetyl-D-galactosamine, Gal(beta1-4)Glcbeta1-Bn, Gal(beta1-4)Glcbeta1-octyl, Gal(beta1-4)[Fuc(alpha1-3)]Glc, Gal(beta1-4)GlcNAc(beta1-3)Gal(beta1-4)GlcNAcbeta-linker-tBoc, and Gal(alpha1-6)Glc(alpha1-2)Fru; Escherichia coli, Escherichia coli O126 [Engels 2014]
- recombinant FUT1 catalyzes L-Gal transfer to xyloglucan oligosaccharides with an initial velocity of L-Gal transfer 3.1 times lower than that of L-Fuc transfer. No acceptor: mono-D-galactosylated xyloglucan oligosaccharide XXLG-2-aminopyridine, XLLG-2-aminopyridine; Arabidopsis thaliana [Ohashi 2019]
- secretor-type alpha1-2 fucosyltransferase shows significant lower affinity than the H-gene encoded enzyme for phenyl-beta-D-galactopyranoside and GDP-L-fucose as well as for type 1 oligosaccharide acceptors, Galbeta1-4GlcNAc. Type 1 acceptors, Galbeta1-3GlcNAc, and type 3 acceptors, Galbeta1-3GalNAc, are preferentially used by the secretor-type enzyme as compared with the H enzyme; Homo sapiens [Sarnesto 1992]
- the enzyme displays strict substrate specificity, displaying activity only towards acceptors that contain Gal-beta(1->3)-GalNAc-apha-OR linkages and does not recognize lactose, lactulose, Gal-alpha(1->3)-Gal-beta(1->4)Glc, alpha-GalGal-beta(1->4)-glucitol, and beta-D-Gal as acceptors; Escherichia coli, Escherichia coli O127:K63(B8) [Pettit 2010]
- the enzyme shows a strong preference for terminal Galbeta1, 3GalNAc structures; Rattus norvegicus [Sherwood 2001]
- the enzyme transfers fucose equally well to type I (Galbeta-(1->3)-GIcNAc) and type 2 (Galbeta-(1->4)-GIcNAc) substrates, reaction of EC 2.4.1.344, but type 3 (Galbeta-(1->3)-GalNAc) structures are less efficient acceptors; Homo sapiens [Kyprianou 1990b]
- GDP-beta-L-fucose + 2-nitrophenyl beta-D-galactopyranoside -> GDP + 2-nitrophenyl alpha-L-fucosyl-(1->2)-beta-D-galactopyranoside; Homo sapiens [Dicioccio 1980]
- GDP-beta-L-fucose + beta-D-galactose -> ?; Homo sapiens [Sarnesto 1992]
- GDP-beta-L-fucose + beta-D-galactosyl-(1->3)-N-acetyl-beta-D-galactosamine -> GDP + alpha-L-fucosyl-(1->2)-beta-D-galactosyl-(1->3)-N-acetyl-beta-D-galactosamine (residues of H type 3 epitopes); Rattus norvegicus [Bureau 2001]
- GDP-beta-L-fucose + beta-D-galactosyl-(1->3)-N-acetyl-beta-D-glucosamine -> GDP + alpha-L-fucosyl-(1->2)-beta-D-galactosyl-(1->3)-N-acetyl-beta-D-glucosamine (residues of H type 1 epitopes); Rattus norvegicus [Bureau 2001]
- GDP-beta-L-fucose + beta-D-galactosyl-(1->3)-N-acetyl-D-glucosamine -> GDP + alpha-L-fucosyl-(1->2)-beta-D-galactosyl-(1->3)-N-acetyl-D-glucosamine (i.e. lacto-N-biose I); Homo sapiens [Masutani 1995]
- GDP-beta-L-fucose + beta-D-galactosyl-(1->3)-N-acetyl-D-glucosamine -> GDP + alpha-L-fucosyl-(1->2)-beta-D-galactosyl-(1->3)-N-acetyl-D-glucosamine (i.e. lacto-N-biose I, reaction of EC 2.4.1.69; product: 82% of the activity with phenyl beta-D-galactopyranoside); Homo sapiens [Kyprianou 1990b]
- GDP-beta-L-fucose + beta-D-galactosyl-(1->4)-N-acetyl-D-glucosamine -> GDP + alpha-L-fucosyl-(1->2)-beta-D-galactosyl-(1->4)-N-acetyl-D-glucosamine (i.e. N-acetyllactosamine, reaction of EC 2.4.1.344); Homo sapiens [Masutani 1995]
- GDP-beta-L-fucose + D-Gal-beta-(1,2)-D-Glc-beta-O-methyl -> GDP + L-Fuc-alpha-(1,2)-D-Gal-beta-(1,2)-D-Glc-beta-O-methyl; Helix pomatia [Scheppokat 2003]
- GDP-beta-L-fucose + D-Gal-beta-(1,4)-D-Glc-beta-O-methyl -> GDP + L-Fuc-alpha-(1,2)-D-Gal-beta-(1,4)-D-Glc-beta-O-methyl; Helix pomatia [Scheppokat 2003]
- GDP-beta-L-fucose + D-Gal-beta-(1,6)-D-Glc-beta-O-methyl -> GDP + L-Fuc-alpha-(1,2)-D-Gal-beta-(1,6)-D-Glc-beta-O-methyl; Helix pomatia [Scheppokat 2003]
- GDP-beta-L-fucose + D-Gal-beta-(1->3)-D-Glcbeta-O-methyl -> GDP + L-Fuc-alpha-(1->2)-D-Gal-beta-(1->3)-D-Glc-beta-O-methyl; Helix pomatia [Scheppokat 2003]
- GDP-beta-L-fucose + D-galactose -> ? (70% activity compared to D-lactose); Escherichia coli, Escherichia coli O126 [Engels 2014]
- GDP-beta-L-fucose + D-lactose -> GDP + 2'-fucosyl-D-lactose (100% activity); Escherichia coli, Escherichia coli O126 [Engels 2014]
- GDP-beta-L-fucose + D-lactulose -> GDP + 2'-fucosyl-D-lactulose (125% activity compared to D-lactose); Escherichia coli, Escherichia coli O126 [Engels 2014]
- GDP-beta-L-fucose + Gal(beta1-3)GlcNAc -> ? (28% activity compared to D-lactose); Escherichia coli [Engels 2014]
- GDP-beta-L-fucose + Gal(beta1-4)GlcNAc -> ? (85% activity compared to D-lactose); Escherichia coli [Engels 2014]
- GDP-beta-L-fucose + Gal-beta-OR => GDP + L-Fucalpha(1-2)Galbeta-OR; Escherichia coli, Escherichia coli O86:B7 [Li 2008b]
- GDP-beta-L-fucose + galactose -> GDP + ?; Escherichia coli [Li 2008a]
- GDP-beta-L-fucose + Galbeta(1,3)GalNAcalpha-O-Me -> GDP + ?; Escherichia coli [Li 2008a]
- GDP-beta-L-fucose + Galbeta(1,3)GalNAcalpha-O-phenyl -> GDP + ?; Escherichia coli [Li 2008a]
- GDP-beta-L-fucose + Galbeta(1,4)Glcbeta-1-NAc -> GDP + ?; Escherichia coli [Li 2008a]
- GDP-beta-L-fucose + Galbeta(1,4)Glcbeta-N3 -> GDP + ?; Escherichia coli [Li 2008a]
- GDP-beta-L-fucose + Galbeta(1,4)Glcbeta-O-phenyl -> GDP + ?; Escherichia coli [Li 2008a]
- GDP-beta-L-fucose + Galbeta(1,4)Glcbeta-S-phenyl -> GDP + ?; Escherichia coli [Li 2008a]
- GDP-beta-L-fucose + Galbeta(1,4)Man -> GDP + ?; Escherichia coli [Li 2008a]
- GDP-beta-L-fucose + Galbeta(1-3)[Fucalpha(1-4)]GlcNAc => GDP + Fucalpha(1-2)Galbeta(1-3)[Fucalpha(1-4)]GlcNAc (activity is low); Caenorhabditis elegans [Zheng 2008]
- GDP-beta-L-fucose + Galbeta(1-3)[GlcNAcbeta(1-6)]GalNAcalpha-O-p-nitrophenol => GDP + Fucalpha(1-2)Galbeta(1-3)[GlcNAcbeta(1-6)]GalNAcalpha-O-p-nitrophenol; Caenorhabditis elegans [Zheng 2008]
- GDP-beta-L-fucose + Galbeta(1-3)GalNAc -> GDP + L-Fucalpha(1-2)Galbeta(1-3)GalNAc; Escherichia coli [Li 2008a]
- GDP-beta-L-fucose + Galbeta(1-3)GalNAc => GDP + Fucalpha(1-2)Galbeta(1-3)GalNAc; Caenorhabditis elegans [Zheng 2008]
- GDP-beta-L-fucose + Galbeta(1-3)GalNAcalpha-O-p-nitrophenol => GDP + Fucalpha(1-2)Galbeta(1-3)GalNAcalpha-O-p-nitrophenol; Caenorhabditis elegans [Zheng 2008]
- GDP-beta-L-fucose + Galbeta(1-3)GalNAcalpha-OMe => GDP + Fucalpha(1-2)Galbeta(1-3)GalNAcalpha-OMe; Escherichia coli, Escherichia coli O86:B7 [Li 2008b]
- GDP-beta-L-fucose + Galbeta(1-3)GalNAcalpha-R => GDP + Fucalpha(1-2)Galbeta(1-3)GalNAcalpha-R; Caenorhabditis elegans [Zheng 2008]
- GDP-beta-L-fucose + Galbeta(1-3)GlcNAc -> ?; Sus scrofa [Beyer 1980b]
- GDP-beta-L-fucose + Galbeta(1-3)GlcNAcbeta(1-3)Galbeta(1-4)Glc-beta-O-PA8 -> ?; Homo sapiens [Sarnesto 1990]
- GDP-beta-L-fucose + Galbeta(1-3)GlcNAcbeta-O-p-nitrophenol => GDP + Fucalpha(1-2)Galbeta(1-3)GlcNAcbeta-O-p-nitrophenol (activity is low); Caenorhabditis elegans [Zheng 2008]
- GDP-beta-L-fucose + Galbeta(1-6)GlcNAc -> ?; Sus scrofa [Beyer 1980b]
- GDP-beta-L-fucose + Galbeta-4-nitrophenyl -> ? (28% activity compared to D-lactose); Escherichia coli [Engels 2014]
- GDP-beta-L-fucose + Galbeta-O-Me -> GDP + L-Fucalpha(1-2)Galbeta-O-Me; Escherichia coli [Li 2008a]
- GDP-beta-L-fucose + Galbeta-p-nitrophenol -> GDP + L-Fucalpha(1-2)Galbeta-p-nitrophenol; Escherichia coli [Li 2008a]
- GDP-beta-L-fucose + lacto-N-biose -> ?; Mus musculus, Rattus norvegicus [Domino 1997, Bureau 2001]
- GDP-beta-L-fucose + lactose -> GDP + fucosyllactose; Escherichia coli [Li 2008a]
- GDP-beta-L-fucose + lactose-N-biose I -> ?; Homo sapiens [Masutani 1995]
- GDP-beta-L-fucose + lactosylceramide -> ?; Homo sapiens [Domino 1997]
- GDP-beta-L-fucose + lactulose -> GDP + 2'-fucosyl-D-lactulose; Escherichia coli [Li 2008a]
- GDP-beta-L-fucose + lactulose -> GDP + ?; Escherichia coli [Li 2008a]
- GDP-beta-L-fucose + phenyl 2-acetamido-2-deoxy-3-O-beta-D-galactopyranosyl-alpha-D-galactopyranoside -> GDP + phenyl L-fucosyl-alpha (1->2)-D-Gal-beta-(1->3)-alpha-D-GalNAc; Homo sapiens [Dicioccio 1980]
- GDP-beta-L-fucose + phenyl beta-D-thiogalactopyranoside -> GDP + phenyl L-fucosyl-alpha-(1->2)-beta-D-thiogalactopyranoside; Homo sapiens [Dicioccio 1980]
- GDP-fucose + asialofetuin -> GDP + asialofetuin; Homo sapiens [Serpa 2004]
- GDP-fucose + Galbeta-O-Bn -> GDP + L-Fucalpha(1-2)Galbeta-O-Bn; Homo sapiens [Chandrasekaran 2007]
- GDP-L-Fuc + XLLGXLLG-2-aminopyridine -> GDP + alpha-L-fucosyl-XLLGXLLG-2-aminopyridine (acceptor xyloglucan oligosaccharide carrying two repeated XLLG units plus 2-aminopyridine); Arabidopsis thaliana [Ohashi 2019]
- GDP-L-fucose + 6-sulfoGalbeta(1-4)GlcNAcbeta-O-methyl -> GDP + L-Fucalpha(1-2)6-sulfoGalbeta(1-4)GlcNAcbeta-O-methyl; Homo sapiens [Chandrasekaran 1996]
- GDP-L-fucose + agalacto-asialofetuin -> GDP + alpha-L-fucosyl-1,2-agalacto-asialofetuin; Homo sapiens [Scudder 1981]

References:
[Scudder 1981] Scudder, P.R.; Chantler, E.N. Glycosyltransferases of the human cervical epithelium. I. Characterization of a beta-galactoside alpha-2-L-fucosyltransferase and the identification of a beta-N-acetylglucosaminide alpha-3-L-fucosyltransferase (1981), Biochim. Biophys. Acta, 660, 128-135.
[Beyer 1980a] Beyer, T.A.; Sadler, J.E.; Hill, R.L. Purification to homogeneity of H blood group beta-galactoside alpha 1->2 fucosyltransferase from porcine submaxillary gland (1980), J. Biol. Chem., 255, 5364-5372.
[Beyer 1980b] Beyer, T.A.; Hill, R.L. Enzymatic properties of the beta-galactoside alpha 1->2 fucosyltransferase from porcine submaxillary gland (1980), J. Biol. Chem., 255, 5373-5379.
[Barreaud 2000] Barreaud, J.P.; Saunier, K.; Souchaire, J.; Delourme, D.; Oulmouden, A.; Oriol, R.; Leveziel, H.; Julien, R.; Petit, J.M. Three bovine alpha2-fucosyltransferase genes encode enzymes that preferentially transfer fucose on Galbeta1-3GalNAc acceptor substrates (2000), Glycobiology, 10, 611-621.
[Kyprianou 1990a] Kyprianou, P.; Betteridge, A.; Donald, A.S.R.; Watkins, W.M. Purification of the blood group H gene associated alpha-2-L-fucosyltransferase from human plasma (1990), Glycoconjugate J., 7, 573-588.
[Basu 1975] Basu, S.; Basu, M.; Chien, J.L. Enzymatic synthesis of a blood group H-related glycosphingolipid by an alpha-fucosyltransferase from bovine spleen (1975), J. Biol. Chem., 250, 2956-2962.
[Grollman 1966] Grollman, A.P. GDP-L-fucose:lactose fucosyltransferase from mammary gland (1966), Methods Enzymol., 8, 351-353.
[Chester 1976] Chester, M.A.; Yates, A.D.; Watkins, W.M. Phenyl beta-D-galactosylpyranoside as an acceptor substrate for the blood-group H gene-associated guanosine diphosphate L-fucose:beta-D-galactosyl alpha-2-L-fucosyltransferase (1976), Eur. J. Biochem., 69, 583-592.
[Sarnesto 1990] Sarnesto, A.; Koehlin, T.; Thurin, J.; Blaszczyk-Thurin, M. Purification of Hgene-encoded beta-galactoside alpha 1->2 fucosyltransferase from human serum (1990), J. Biol. Chem., 265, 15067-15075.
[Sarnesto 1992] Sarnesto, A.; Koehlin, T.; Hindsgaul, O.; Thurin, J.; Blaszczyk-Thurin, M. Purification of the secretor-type beta-galactoside alpha 1->2-fucosyltransferase from human serum (1992), J. Biol. Chem., 267, 2737-2744.
[Pacuszka 1974] Pacuszka, T.; Koscielak, J. alpha 1->2 Fucosyltransferase of human bone marrow (1974), FEBS Lett., 41, 348-351.
[Chou 1977] Chou, T.H.; Murphy, C.; Kessel, D. Selective inhibition of a plasma fucosyltransferase by N-ethylmaleimide (1977), Biochem. Biophys. Res. Commun., 74, 1001-1006.
[Bella 1971a] Bella, A.; Kim, Y.S. Biosynthesis of intestinal glycoprotein: a study of an (1 lead to 2) fucosyltransferase in rat small intestinal mucosa (1971), Arch. Biochem. Biophys., 147, 753-761.
[Bella 1971b] Bella, A.; Kim, Y.S. Inhibition of rat small-intestinal alpha-(1-> 2)-fucosyltransferase (1971), Biochem. J., 125, 1157-1158.
[Thurin 1995] Thurin, J.; Blaszczyk-Thurin, M. Porcine submaxillary gland GDP-L-fucose: beta-D-galactoside alpha-2-L-fucosyltransferase is likely a counterpart of the human Secretor gene-encoded blood group transferase (1995), J. Biol. Chem., 270, 26577-26580.
[Sherwood 2001] Sherwood, A.L.; Stroud, M.R.; Levery, S.B.; Holmes, E.H. An amino acid region at the N-terminus of rat hepatoma alpha1->2 fucosyltransferase modulates enzyme activity and interaction with lipids: strong preference for glycosphingolipids containing terminal Galbeta1->3GalNAc-structures (2001), Biochemistry, 40, 5708-5719.
[Prieto 1997] Prieto, P.A.; Larsen, R.D.; Cho, M.; Rivera, H.N.; Shilatifard, A.; Lowe, J.B.; Cummings, R.D.; Smith, D.F. Expression of human H-type alpha1,2-fucosyltransferase encoding for blood group H(O) antigen in Chinese hamster ovary cells. Evidence for preferential fucosylation and truncation of polylactosamine sequences (1997), J. Biol. Chem., 272, 2089-2097.
[Domino 1997] Domino, S.E.; Hiraiwa, N.; Lowe, J.B. Molecular cloning, chromosomal assignment and tissue-specific expression of a murine alpha-(1,2)fucosyltransferase expressed in thymic and epididymal epithelial cells (1997), Biochem. J., 327, 105-115.
[Masutani 1995] Masutani, H.; Kimura, H. Purification and characterization of secretory-type GDP-L-fucose:beta-D-galactoside 2-alpha-L-fucosyltransferase from human gastric mucosa (1995), J. Biochem., 118, 541-545.
[Marker 2001] Marker, P.C.; Stephan, J.P.; Lee, J.; Bald, L.; Mather, J.P.; Cunha, G.R. Fucosyltransferase1 and H-type complex carbohydrates modulate epithelial cell proliferation during prostatic branching morphogenesis (2001), Dev. Biol., 233, 95-108.
[Karaivanova 1996] Karaivanova, V.; Mookerjea, S.; Hunt, D.; Nagpurkar, A. Characterization and purification of fucosyltransferases from the cytosol of rat colon (1996), Int. J. Biochem. Cell Biol., 28, 165-174.
[Chandrasekaran 2002] Chandrasekaran, E.V.; Chawda, R.; Locke, R.D.; Piskorz, C.F.; Matta, K.L. Biosynthesis of the carbohydrate antigenic determinants, Globo H, blood group H, and Lewis b: a role for prostate cancer cell alpha1,2-L-fucosyltransferase (2002), Glycobiology, 12, 153-162.
[Trinchera 1996] Trinchera, M.; Bozzaro, S. Dictyostelium cytosolic fucosyltransferase synthesizes H type 1 trisaccharide in vitro (1996), FEBS Lett., 395, 68-72.
[Koda 1998] Koda, Y.; Soejima, M.; Kimura, H. Changing transcription start sites in H-type alpha(1,2)fucosyltransferase gene (FUT1) during differentiation of the human erythroid lineage (1998), Eur. J. Biochem., 256, 379-387.
[Mulder 1996] Mulder, H.; Schachter, H.; Thomas, J.R.; Halkes, K.M.; Kamerling, J.P.; Vliegenthart, J.F. Identification of a GDP-Fuc:Gal beta 1-3GalNAc-R (Fuc to Gal) alpha 1-2 fucosyltransferase and a GDP-Fuc:Gal beta 1-4GlcNAc (Fuc to GlcNAc) alpha 1-3 fucosyltransferase in connective tissue of the snail Lymnaea stagnalis (1996), Glycoconjugate J., 13, 107-113.
[Druzhinina 1997] Druzhinina, T.N.; Sizova, O.V.; Shibaev, V.N. Fucosylation of synthetic oligosaccharides - plant xyloglucan fragments - by mammalian and amphibian fucosyltransferases (1997), Biochemistry (Moscow), 62, 62-65.
[Chandrasekaran 1996] Chandrasekaran, E.V.; Jain, R.K.; Larsen, R.D.; Wlasichuk, K.; Matta, K.L. Characterization of the specificities of human blood group H gene-specified alpha1,2-L-fucosyltransferase toward sulfated/sialylated/fucosylated acceptors: evidence for an inverse relationship between alpha1,2-L-fucosylation of Gal and alpha1,6-L-fucosylation of asparagine-linked GlcNAc (1996), Biochemistry, 35, 8914-8924.
[Bureau 2001] Bureau, V.; Marionneau, S.; Cailleau-Thomas, A.; Le Moullac-Vaidye, B.; Liehr, T.; Le Pendu, J. Comparison of the three rat GDP-L-fucose:beta-D-galactoside 2-alpha-L-fucosyltransferases FTA, FTB and FTC (2001), Eur. J. Biochem., 268, 1006-1019.
[Yan 2003] Yan, J.L.; Yu, L.Y.; Guo, L.H. Human alpha galactosidase and alpha 1,2 fucosyltransferase concordantly inhibit xenoreactivity of NIH 3T3 cells with human serum (2003), Acta Pharmacol. Sin., 24, 878-884.
[Mathieu 2004] Mathieu, S.; Prorok, M.; Benoliel, A.M.; Uch, R.; Langlet, C.; Bongrand, P.; Gerolami, R.; El-Battari, A. Transgene expression of alpha(1,2)-fucosyltransferase-I (FUT1) in tumor cells selectively inhibits sialyl-lewis x expression and binding to E-selectin without affecting synthesis of sialyl-Lewis a or binding to P-selectin (2004), Am. J. Pathol., 164, 371-383.
[Serpa 2004] Serpa, J.; Mendes, N.; Reis, C.A.; Santos Silva, L.F.; Almeida, R.; Le Pendu, J.; David, L. Two new FUT2 (fucosyltransferase 2 gene) missense polymorphisms, 739G-->A and 839T-->C, are partly responsible for non-secretor status in a Caucasian population from Northern Portugal (2004), Biochem. J., 383, 469-474.
[Iwamori 2005] Iwamori, M.; Tanaka, K.; Kubushiro, K.; Lin, B.; Kiguchi, K.; Ishiwata, I.; Tsukazaki, K.; Nozawa, S. Alterations in the glycolipid composition and cellular properties of ovarian carcinoma-derived RMG-1 cells on transfection of the alpha1,2-fucosyltransferase gene (2005), Cancer Sci., 96, 26-30.
[Shao 2003] Shao, J.; Li, M.; Jia, Q.; Lu, Y.; Wang, P.G. Sequence of Escherichia coli O128 antigen biosynthesis cluster and functional identification of an alpha-1,2-fucosyltransferase (2003), FEBS Lett., 553, 99-103.
[Sepp 1997] Sepp, A.; Skacel, P.; Lindstedt, T.; Lechler, R.I. Expression of alpha(1,3)galactose and other type 2 oligosaccharide structures in a porcine endothelial cell line transfected with human alpha(1,2)-fucosyltransferase cDNA (1997), J. Biol. Chem., 272, 23104-23110.
[Kindberg 2006] Kindberg, E.; Hejdeman, B.; Bratt, G.; Wahren, B.; Lindblom, B.; Hinkula, J.; Svensson, L. A nonsense mutation (428G-->A) in the fucosyltransferase FUT2 gene affects the progression of HIV-1 infection (2006), AIDS, 20, 685-689.
[Drouillard 2006] Drouillard, S.; Driguez, H.; Samain, E. Large-scale synthesis of H-antigen oligosaccharides by expressing Helicobacter pylori alpha1,2-fucosyltransferase in metabolically engineered Escherichia coli cells (2006), Angew. Chem., 45, 1778-1780.
[Park 2005] Park, K.U.; Song, J.; Han, K.S.; Kim, J.Q. The fusion allele of the FUT2 (secretor type alpha(1,2)-fucosyltransferase) gene at a high frequency and a new se385 allele in a Korean population (2005), Ann. Hematol., 84, 656-660.
[Scheppokat 2003] Scheppokat, A.M.; Bretting, H.; Thiem, J. Fast and efficient synthesis of a novel homologous series of L-fucosylated trisaccharides using the Helix pomatia alpha-(1->2)-L-galactosyltransferase (2003), Carbohydr. Res., 338, 2083-2090.
[Holgersson 2006] Holgersson, J.; Loefling, J. Glycosyltransferases involved in type 1 chain and Lewis antigen biosynthesis exhibit glycan and core chain specificity (2006), Glycobiology, 16, 584-593.
[Chandrasekaran 2007] Chandrasekaran, E.V.; Xue, J.; Piskorz, C.; Locke, R.D.; Toth, K.; Slocum, H.K.; Matta, K.L. Potential tumor markers for human gastric cancer: an elevation of glycan:sulfotransferases and a concomitant loss of alpha1,2-fucosyltransferase activities (2007), J. Cancer Res. Clin. Oncol., 133, 599-611.
[Thorven 2005] Thorven, M.; Grahn, A.; Hedlund, K.O.; Johansson, H.; Wahlfrid, C.; Larson, G.; Svensson, L. A homozygous nonsense mutation (428G-->A) in the human secretor (FUT2) gene provides resistance to symptomatic norovirus (GGII) infections (2005), J. Virol., 79, 15351-15355.
[Nilsson 2006] Nilsson, C.; Skoglund, A.; Moran, A.P.; Annuk, H.; Engstrand, L.; Normark, S. An enzymatic ruler modulates Lewis antigen glycosylation of Helicobacter pylori LPS during persistent infection (2006), Proc. Natl. Acad. Sci. USA, 103, 2863-2868.
[Meng 2007] Meng, D.; Newburg, D.S.; Young, C.; Baker, A.; Tonkonogy, S.L.; Sartor, R.B.; Walker, W.A.; Nanthakumar, N.N. Bacterial symbionts induce a FUT2-dependent fucosylated niche on colonic epithelium via ERK and JNK signaling (2007), Am. J. Physiol. Gastrointest. Liver Physiol., 293, G780-G787.
[Soejima 2008] Soejima, M.; Koda, Y. Distinct single nucleotide polymorphism pattern at the FUT2 promoter among human populations (2008), Ann. Hematol., 87, 19-25.
[Li 2008a] Li, M.; Liu, X.W.; Shao, J.; Shen, J.; Jia, Q.; Yi, W.; Song, J.K.; Woodward, R.; Chow, C.S.; Wang, P.G. Characterization of a novel alpha1,2-fucosyltransferase of Escherichia coli O128:b12 and functional investigation of its common motif (2008), Biochemistry, 47, 378-387.
[Mathieu 2007] Mathieu, S.; Gerolami, R.; Luis, J.; Carmona, S.; Kol, O.; Crescence, L.; Garcia, S.; Borentain, P.; El-Battari, A. Introducing alpha(1,2)-linked fucose into hepatocarcinoma cells inhibits vasculogenesis and tumor growth (2007), Int. J. Cancer, 121, 1680-1689.
[Moehler 2008] Moehler, T.M.; Sauer, S.; Witzel, M.; Andrulis, M.; Garcia-Vallejo, J.J.; Grobholz, R.; Willhauck-Fleckenstein, M.; Greiner, A.; Goldschmidt, H.; Schwartz-Albiez, R. Involvement of alpha 1-2-fucosyltransferase I (FUT1) and surface-expressed Lewis(y) (CD174) in first endothelial cell-cell contacts during angiogenesis (2008), J. Cell. Physiol., 215, 27-36.
[Yip 2007] Yip, S.P.; Lai, S.K.; Wong, M.L. Systematic sequence analysis of the human fucosyltransferase 2 (FUT2) gene identifies novel sequence variations and alleles (2007), Transfusion, 47, 1369-1380.
[Li 2008b] Li, M.; Shen, J.; Liu, X.; Shao, J.; Yi, W.; Chow, C.S.; Wang, P.G. Identification of a new alpha1,2-fucosyltransferase involved in O-antigen biosynthesis of Escherichia coli O86:B7 and formation of H-type 3 blood group antigen (2008), Biochemistry, 47, 11590-11597.
[Zheng 2008] Zheng, Q.; Van Die, I.; Cummings, R.D. A novel alpha1,2-fucosyltransferase (CE2FT-2) in Caenorhabditis elegans generates H-type 3 glycan structures (2008), Glycobiology, 18, 290-302.
[Silva 2010] Silva, L.M.; Carvalho, A.S.; Guillon, P.; Seixas, S.; Azevedo, M.; Almeida, R.; Ruvoen-Clouet, N.; Reis, C.A.; Le Pendu, J.; Rocha, J.; David, L. Infection-associated FUT2 (Fucosyltransferase 2) genetic variation and impact on functionality assessed by in vivo studies (2010), Glycoconj. J., 27, 61-68.
[Wang 2009] Wang, Z.A.; van der Wel, H.; Vohra, Y.; Buskas, T.; Boons, G.J.; West, C.M. Role of a cytoplasmic dual-function glycosyltransferase in O2 regulation of development in Dictyostelium (2009), J. Biol. Chem., 284, 28896-28904.
[Abrantes 2009] Abrantes, J.; Posada, D.; Guillon, P.; Esteves, P.J.; Le Pendu, J. Widespread gene conversion of alpha-2-fucosyltransferase genes in mammals (2009), J. Mol. Evol., 69, 22-31.
[Christiansen 2009] Christiansen, D.; Milland, J.; Dodson, H.C.; Lazarus, B.D.; Sandrin, M.S. The cytoplasmic and transmembrane domains of secretor type alpha1,2fucosyltransferase confer atypical cellular localisation (2009), J. Mol. Recognit., 22, 250-254.
[Hazra 2008] Hazra, A.; Kraft, P.; Selhub, J.; Giovannucci, E.L.; Thomas, G.; Hoover, R.N.; Chanock, S.J.; Hunter, D.J. Common variants of FUT2 are associated with plasma vitamin B12 levels (2008), Nat. Genet., 40, 1160-1162.
[Carlsson 2009] Carlsson, B.; Kindberg, E.; Buesa, J.; Rydell, G.E.; Lidon, M.F.; Montava, R.; Abu Mallouh, R.; Grahn, A.; Rodriguez-Diaz, J.; Bellido, J.; Arnedo, A.; Larson, G.; Svensson, L. The G428A nonsense mutation in FUT2 provides strong but not absolute protection against symptomatic GII.4 Norovirus infection (2009), PLoS ONE, 4, e5593.
[Pettit 2010] Pettit, N.; Styslinger, T.; Mei, Z.; Han, W.; Zhao, G.; Wang, P.G. Characterization of WbiQ: An alpha1->2-fucosyltransferase from Escherichia coli O127:K63(B8), and synthesis of H-type 3 blood group antigen (2010), Biochem. Biophys. Res. Commun., 402, 190-195.
[Jasper 2011] Jasper, M.J.; Care, A.S.; Sullivan, B.; Ingman, W.V.; Aplin, J.D.; Robertson, S.A. Macrophage-derived LIF and IL1B regulate alpha(1,2)fucosyltransferase 2 (Fut2) expression in mouse uterine epithelial cells during early pregnancy (2011), Biol. Reprod., 84, 179-188.
[Wu 2010] Wu, Y.; Williams, M.; Bernard, S.; Driouich, A.; Showalter, A.; Faik, A. Functional identification of two nonredundant Arabidopsis alpha(1,2)fucosyltransferases specific to arabinogalactan proteins (2010), J. Biol. Chem., 285, 13638-13645.
[Tao 2012] Tao, S.; He, Y.; Ying, Y.; Hong, X.; Xu, X.; Zhu, F.; Lv, H.; Yan, L. C35T mutation could slightly decrease the activity of human alpha-(1,2)-fucosyltransferase (2012), Transfus. Clin. Biol., 19, 5-10.
[Zeyland 2014] Zeyland, J.; Wozniak, A.; Gawronska, B.; Juzwa, W.; Jura, J.; Nowak, A.; S?omski, R.; Smorag, Z.; Szalata, M.; Mazurek, U.; Lipinski, D. Double transgenic pigs with combined expression of human alpha1,2-fucosyltransferase and alpha-galactosidase designed to avoid hyperacute xenograft rejection (2014), Arch. Immunol. Ther. Exp., 62, 411-422.
[Isozaki 2014] Isozaki, T.; Ruth, J.H.; Amin, M.A.; Campbell, P.L.; Tsou, P.S.; Ha, C.M.; Haines, G.K.; Edhayan, G.; Koch, A.E. Fucosyltransferase 1 mediates angiogenesis, cell adhesion and rheumatoid arthritis synovial tissue fibroblast proliferation (2014), Arthritis Res. Ther., 16, R28.
[Gao 2014] Gao, N.; Liu, J.; Liu, D.; Hao, Y.; Yan, L.; Ma, Y.; Zhuang, H.; Hu, Z.; Gao, J.; Yang, Z.; Shi, H.; Lin, B. c-Jun transcriptionally regulates alpha 1, 2-fucosyltransferase 1 (FUT1) in ovarian cancer (2014), Biochimie, 107 Pt B, 286-292.
[Engels 2014] Engels, L.; Elling, L. WbgL: A novel bacterial alpha1,2-fucosyltransferase for the synthesis of 2-fucosyllactose (2014), Glycobiology, 24, 170-178.
[Che 2016] Che, Y.; Ren, X.; Xu, L.; Ding, X.; Zhang, X.; Sun, X. Critical involvement of the alpha(1,2)-fucosyltransferase in multidrug resistance of human chronic myeloid leukemia (2016), Oncol. Rep., 35, 3025-3033.
[Dicioccio 1980] Dicioccio, R.A.; Barlow, J.J.; Matta, K.L. Modified procedure for detection of GDP-L-fucose:galactoside 2-fucosyltransferase (1980), Clin. Chim. Acta, 108, 41-48.
[Kyprianou 1990b] Kyprianou, P.; Betteridge, A.; Donald, A.S.; Watkins, W.M. Purification of the blood group H gene associated alpha-2-L-fucosyltransferase from human plasma (1990), Glycoconj. J., 7, 573-588.
[Ohashi 2019] Ohashi, H.; Ohashi, T.; Misaki, R.; Fujiyama, K. Arabidopsis thaliana alpha1,2-l-fucosyltransferase catalyzes the transfer of l-galactose to xyloglucan oligosaccharides (2019), FEBS Lett., 593, 187-194 .
[Chin 2017] Chin, Y.W.; Kim, J.Y.; Kim, J.H.; Jung, S.M.; Seo, J.H. Improved production of 2-fucosyllactose in engineered Escherichia coli by expressing putative alpha-1,2-fucosyltransferase, WcfB from Bacteroides fragilis (2017), J. Biotechnol., 257, 192-198 .